Deleted entry
EC 2.1.1.358
Class: Transferases > Transferring one-carbon groups > Methyltransferases

## Comment
Deleted entry: [histone H3]-dimethyl-L-lysine36 N-methyltransferase. Now known to have the activity of 2.1.1.359, [histone H3]-lysine36 N-trimethyltransferase.

## History
EC 2.1.1.358 created 1976 as EC 2.1.1.43, modified 1982, modified 1983, part transferred 2019 to EC 2.1.1.358, deleted 2020
